Hydroxychloroquine/Chloroquine as Therapeutics for COVID-19: Truth under the Mystery
Hydroxychloroquine/Chloroquine as Therapeutics for COVID-19: Truth under the Mystery. Yao Chen, et al. Int J Biol Sci. 2021;17(6):1538-1546. PMC8071775, F1

Schematic of SARS-CoV-2 attachment, entry, RNA release and synthesis, and virus assembly and release in the extracellular space. The endocytic pathway plays a critical role in the entry and replication of SARS-CoV-2 and serves as target for the potential therapeutic effects of HCQ/CQ in COVID-19.
